glucosyl-3-phosphoglycerate synthase
EC 2.4.1.266
Class: Transferases > Glycosyltransferases > Hexosyltransferases
Systematic name: NDP-glucose:3-phospho-D-glycerate 2-alpha-D-glucosyltransferase
Also called: GpgS protein; GPG synthase; glucosylphosphoglycerate synthase

[Reaction]
  NDP-glucose + 3-phospho-D-glycerate = NDP + 2-O-(alpha-D-glucopyranosyl)-3-phospho-D-glycerate

[Reactions in KEGG]
  NDP-glucose + 3-Phospho-D-glycerate <=> NDP + 2-O-(alpha-D-Glucopyranosyl)-3-phospho-D-glycerate (R09663)

[Substrates]
  NDP-glucose; 3-phospho-D-glycerate

[Products]
  NDP; 2-O-(alpha-D-glucopyranosyl)-3-phospho-D-glycerate

[Comment]
  The enzyme is involved in biosynthesis of 2-O-(alpha-D-glucopyranosyl)-D-glycerate via the two-step pathway in which glucosyl-3-phosphoglycerate synthase catalyses the conversion of GDP-glucose and 3-phospho-D-glycerate into 2-O-(alpha-D-glucopyranosyl)-3-phospho-D-glycerate, which is then converted to 2-O-(alpha-D-glucopyranosyl)-D-glycerate by EC 3.1.3.85 glucosyl-3-phosphoglycerate phosphatase. The activity is dependent on divalent cations (Mn2+, Co2+, or Mg2+). The enzyme from Persephonella marina shows moderate flexibility on the sugar donor concerning the nucleotide moiety (UDP-glucose, ADP-glucose, GDP-glucose) but is strictly specific for glucose. The enzyme is also strictly specific for 3-phospho-D-glycerate as acceptor [1]. The enzyme from Methanococcoides burtonii is strictly specific for GDP-glucose and 3-phospho-D-glycerate [2]. This enzyme catalyses the first glucosylation step in methylglucose lipopolysaccharide biosynthesis in mycobacteria [4,5].

[Orthologs]
  glucosyl-3-phosphoglycerate synthase (gpgS, K13693)

[History]
  EC 2.4.1.266 created 2011

[References]
  Costa J et al. Glucosylglycerate biosynthesis in the deepest lineage of the Bacteria: characterization of the thermophilic proteins GpgS and GpgP from Persephonella marina. J Bacteriol 189:1648-54 (2007) PMID:17189358
  Costa J et al. Characterization of the biosynthetic pathway of glucosylglycerate in the archaeon Methanococcoides burtonii. J Bacteriol 188:1022-30 (2006) PMID:16428406
  Empadinhas N et al. Identification of the mycobacterial glucosyl-3-phosphoglycerate synthase. FEMS Microbiol Lett 280:195-202 (2008) PMID:18221489
  Pereira PJ et al. Mycobacterium tuberculosis glucosyl-3-phosphoglycerate synthase: structure of a key enzyme in methylglucose lipopolysaccharide biosynthesis. PLoS One 3:e3748 (2008) PMID:19015727
  Gest P et al. Preliminary crystallographic analysis of GpgS, a key glucosyltransferase involved in methylglucose lipopolysaccharide biosynthesis in Mycobacterium tuberculosis. Acta Crystallogr Sect F Struct Biol Cryst Commun 64:1121-4 (2008) PMID:19052364
  Kaur D et al. Initiation of methylglucose lipopolysaccharide biosynthesis in mycobacteria. PLoS One 4:e5447 (2009) PMID:19421329
